RHEA:11908: beta-diketone hydrolase

Enzyme classification: EC 3.7.1.7, beta-diketone hydrolase
Equation: nonane-4,6-dione + H2O = pentan-2-one + butanoate + H(+)
Left side:
- nonane-4,6-dione: CHEBI:16111; formula C9H16O2, charge 0; SMILES CCCC(=O)CC(=O)CCC
- H2O [water]: CHEBI:15377; formula H2O, charge 0; SMILES O
Right side:
- pentan-2-one: CHEBI:16472; formula C5H10O, charge 0; SMILES CCCC(C)=O
- butanoate [butyrate]: CHEBI:17968; formula C4H7O2, charge -1; SMILES CCCC(=O)[O-]
- H(+) [hydron]: CHEBI:15378; formula H, charge 1; SMILES [H+]
Reaction SMILES (left to right): CCCC(=O)CC(=O)CCC.[H]O[H]>>CCCC(C)=O.CCCC(=O)[O-].[H+]
Status: approved, chemically balanced.
Gene Ontology function: GO:0047699 beta-diketone hydrolase activity
Cross-references: MetaCyc BETA-DIKETONE-HYDROLASE-RXN; KEGG R03781

Enzymes curated in Swiss-Prot (2 proteins, 2 organisms):
- Pseudomonas sp: pvaB, Oxidized polyvinyl alcohol hydrolase (Q9LCQ7; experimental; PMID:10746768)
- Sphingopyxis sp. (strain 113P3): oph, Oxidized polyvinyl alcohol hydrolase (Q588Z2; experimental; PMID:15817792)

Literature: PMID:15817792, PMID:10746768
